SynGO synapse annotation of Nos1
Organism: Rattus norvegicus
Type: Gene Ontology causal activity model
Rationale: Fig. 6, NOS1 is localized at the postsynaptic density of the stratum radiatum of CA1synapses. Literal: "Immunogold particles coding for NOS-I concentrated over the postsynaptic density of axospinous synapses of asymmetric type (Fig. 6A). In contrast, sGCbeta labeling was concentrated over the presynaptic terminals of asymmetric axospinous synapses (Fig. 6B). Quantitative EM of randomly selected asymmetric synapses in the stratum radiatum confirmed that gold particles coding for NOS-I were predominantly postsynaptic, concentrating just cytoplasmic to the postsynaptic membrane, whereas particles coding for sGCbeta were predominantly presynaptic, concentrating 15-25 nm cytoplasmic to the presynaptic membrane (Fig. 6C). The distributions of NOS-I and sGC suggest that the two enzymes might be present on the two sides of the same synapses. To test this hypothesis, we examined sections double labeled using two sizes of gold particles. To control for possible crossreactivity (because the two primary antibodies were raised in the same species), we also studied serial single-labeled sections. Despite the vagaries of these methods, we were able to demonstrate NOS-I-positive PSDs postsynaptic to sGCbeta-positive terminals, using both techniques (Fig. 6D-F).". Experimental description: Rat brains are used for the ultrastructural localization of NOS1 in synapses. Literal from M&M: "Tissue preparation. All procedures related to the care and treatment of animals were in accordance with institutional and National Institutes of Health guidelines. Ten male Sprague Dawley rats (200-350 gm; Charles River, Raleigh, NC)
Gene products: Nos1

Annotated activities:
1. activity of Nos1 [PMID 12388603]
   occurs in: postsynaptic specialization, intracellular component (part of glutamatergic synapse (part of hippocampal formation)) [PMID 12388603]